Text mining of the figure suggests these Drosophila melanogaster genes: sav, wts, yki, mats, kibra, mst

Caption: Hippo activation appears to require the participation of multiple scaffolds that assemble multi-protein complexes. A) In Drosophila, both Sav and Ex can interact with both Hpo and Wts. B) Ex is partially redundant with Merlin and Kibra (depending upon the tissue), which can interact with Wts and Sav. C) In mammals, Merlin (NF2) and Motins play key roles in Hippo pathway activation. Merlin and Kibra can each interact with SAV1 and LATS, and Motins can interact with LATS, Merlin, and Kibra.
Paper: Cellular Organization and Cytoskeletal Regulation of the Hippo Signaling Network. Shuguo Sun, et al. Trends Cell Biol. ;26(9):694-704. PMC4993636, F3
Pathway figure: Cellular Organization and Cytoskeletal Regulation of the Hippo Signaling Network
